A drug

[Properties]
* Formula: C14H14N2O
* Exact mass: 226.1106
* Mol weight: 226.27

[Efficacy]
* Diagnostic aid (pituitary function determination)

[Targets]
* CYP11B1

[Pathways of the targets]
* Steroid hormone biosynthesis (hsa00140)

[Networks]
* CRH-ACTH-cortisol signaling (nt06310)
* Cushing syndrome (nt06360)

Name of this drug: Metyrapone (JP19/USP/INN)
KEGG drug D00410
Also called: Metopirone (TN)

[Classification]
* Anatomical Therapeutic Chemical (ATC) classification > V VARIOUS > V04 DIAGNOSTIC AGENTS > V04C OTHER DIAGNOSTIC AGENTS > V04CD Tests for pituitary function > V04CD01 Metyrapone
* Therapeutic category of drugs in Japan > 2  Agents affecting individual organs > 24  Hormones > 249  Miscellaneous > 2499  Others
* Therapeutic category of drugs in Japan > 7  Agents not mainly for therapeutic purpose > 72  Intracorporeal diagnostic agents > 722  Various function testing reagents > 7223  Diagnostic reagents for endocrine function
* Target-based classification of drugs > Enzymes > Oxidoreductases (EC1) > Cytochrome P450 > CYP11B1
* Drugs listed in the Japanese Pharmacopoeia > Chemicals

[Comment]
* Corticosteroid synthesis inhibitor
* For testing hypothalamic-pituitary ACTH function
* Same as: C07205
* Therapeutic category: 2499 7223
* ATC code: V04CD01
* Chemical structure group: DG01166
* Product (DG01166): D00410<JP/US>

[Cross-references]
* CAS: 54-36-4
* PubChem: 7847476
* ChEBI: 44241
* PDB-CCD: MYT[PDBj]
* LigandBox: D00410
* J-GLOBAL: J1.369B
